1-amino-5-hydroxyaminopentane (cpd23156) in ModelSEED biochemistry

formula C5H15N2O, charge 1, mass 118.0; SMILES [NH3+]CCCCCNO; InChIKey LXKZVBUBAAGCLE-UHFFFAOYSA-O

Synonyms: N-hydroxycadaverine; N-hydroxypentane-1,5-diamine

MetaCyc CPD-11953

Formed in:
- O2 + H+ + Cadaverine => H2O + 1-amino-5-hydroxyaminopentane (rxn21294)
- O2 + Cadaverine + Donor-H2 <=> H2O + H+ + Acceptor + 1-amino-5-hydroxyaminopentane (rxn46965)
Consumed in:
- Succinyl-CoA + 1-amino-5-hydroxyaminopentane <=> CoA + 3-[(5-aminopentyl)hydroxycarbamoyl] propanoate (rxn21295)
- Acetyl-CoA + 1-amino-5-hydroxyaminopentane <=> CoA + N-(5-aminopentyl)-N-hydroxyacetamide (rxn21298)